Relations of Homo sapiens RNF125 in Comparative Toxicogenomics Database, through Pathway Commons
Gene-to-gene relations here were derived automatically, often by joining two papers through a shared chemical. They need not mean that one gene acts on the other.

RNF125 has its expression controlled by NOG [PMID 27188386]; TGFB1 [PMID 30165855].
RNF125 is affected by 17beta-estradiol [PMID 20106945, 20660070, 30165855]; Arsenic [PMID 25304211]; CGP 52608 [PMID 28238834]; MeIQx [PMID 20816883]; N(alpha)-methyl-L-tryptophan [PMID 31054353]; N-methyl-4-phenylpyridinium [PMID 24810058, 28801915]; O-methyleugenol [PMID 32234424]; Rosiglitazone [PMID 25572481]; S-(1,2-dichlorovinyl)-L-cysteine [PMID 35811015]; aflatoxin B1 [PMID 20106945]; all-trans-retinoic acid [PMID 33167477]; benzo[a]pyrene [PMID 20106945, 27901495, 32234424]; bisphenol A [PMID 25594700, 28505145, 31601247, 31715268]; cyclosporin A [PMID 20106945, 27989131]; dorsomorphin [PMID 27188386]; gadodiamide [PMID 20959327]; lipopolysaccharide [PMID 27339419, 35811015]; mercury dibromide [PMID 26272509, 27188386]; methyl methanesulfonate [PMID 23649840]; p-chloromercuribenzoic acid [PMID 26272509, 27188386]; paracetamol [PMID 29067470, 29246445]; perfluorooctanoic acid [PMID 32588087]; phenylmercury acetate [PMID 26272509, 27188386]; potassium chromate [PMID 22714537]; progesterone [PMID 20660070].
RNF125 is affected by rotenone [PMID 28374803, 29955902]; sodium arsenite [PMID 29301061, 32844245]; sunitinib [PMID 31533062]; triclosan [PMID 30510588]; valproic acid [PMID 17292431, 25979313, 28001369].
RNF125 is in a complex with RORA.